A KEGG ortholog group

## Functional classification
- KEGG Orthology (KO) > Brite Hierarchies > Protein families: metabolism > Polyketide biosynthesis proteins
- Polyketide biosynthesis proteins > Polyketide synthase (PKS) > Modular type I PKS > trans-AT PKS > Rhizoxin hybrid PKS-NRPS

This ortholog is rhizoxin biosynthesis, polyketide synthase RhiC.
KEGG ortholog K15676
Symbol: rhiC

## References
- Partida-Martinez LP and Hertweck C. A gene cluster encoding rhizoxin biosynthesis in "Burkholderia rhizoxina", the bacterial endosymbiont of the fungus Rhizopus microsporus. Chembiochem 8:41-5 (2007) doi:10.1002/cbic.200600393
- Brendel N et al. A cryptic PKS-NRPS gene locus in the plant commensal Pseudomonas fluorescens Pf-5 codes for the biosynthesis of an antimitotic rhizoxin complex. Org Biomol Chem 5:2211-3 (2007) doi:10.1039/b707762a
- Kusebauch B et al. Functionally distinct modules operate two consecutive alpha,beta-->beta,gamma double-bond shifts in the rhizoxin polyketide assembly line. Angew Chem Int Ed Engl 49:1460-4 (2010) doi:10.1002/anie.200905467
- Kusebauch B et al. Polyketide-chain branching by an enzymatic Michael addition. Angew Chem Int Ed Engl 48:5001-4 (2009) doi:10.1002/anie.200900277
